Organism: Bombyx mori
Source: miRTarBase
Content: experimentally tested microRNA to target interactions; genes are those of the organism named

Repressed targets with strong evidence (1):
- Fng (fringe): Luciferase reporter assay, qRT-PCR, Western blot; PMID 26037405

microRNA: bmo-miR-2b-3p
